Organism: Homo sapiens
Source: miRTarBase
Content: experimentally tested microRNA to target interactions; genes are those of the organism named

Weak evidence from HITS-CLIP, PMID 19536157 (6):
- C3orf36 (chromosome 3 putative open reading frame 36)
- ARL6IP4 (ARF like GTPase 6 interacting protein 4)
- GPR26 (G protein-coupled receptor 26)
- KIF6 (kinesin family member 6)
- NKIRAS2 (NFKB inhibitor interacting Ras like 2)
- INSIG2 (insulin induced gene 2)

Weak evidence from HITS-CLIP, PMID 21572407 (1):
UGT2B4

Weak evidence from HITS-CLIP, PMID 22927820 (1):
MC2R

Weak evidence from HITS-CLIP, PMID 23313552 (5):
- ZNF708 (zinc finger protein 708)
- ANGEL1 (angel homolog 1)
- DCAF16 (DDB1 and CUL4 associated factor 16)
- MIER3 (MIER family member 3)
- SELENOI (selenoprotein I)

Weak evidence from HITS-CLIP, PMID 23824327 (3):
OSMR, TESMIN, TET3

Weak evidence from PAR-CLIP, PMID 20371350 (12):
TRIM21, RTN3, CCDC137, TMEM69, SP1, COL1A2, HSPB6, CDT1, MARVELD1, ZNF703, IQSEC3, MIDN

Weak evidence from PAR-CLIP, PMID 21572407 (5):
- CSNK2A1 (casein kinase 2 alpha 1)
- HOXD13 (homeobox D13)
- MARCHF9 (membrane associated ring-CH-type finger 9)
- ORMDL3 (ORMDL sphingolipid biosynthesis regulator 3)
- SKI (SKI proto-oncogene)

Weak evidence from PAR-CLIP, PMID 22012620 (4):
- FRK (fyn related Src family tyrosine kinase)
- SCIN (scinderin)
- TRIM71 (tripartite motif containing 71)
- RPRD2 (regulation of nuclear pre-mRNA domain containing 2)

Weak evidence from PAR-CLIP, PMID 22100165 (8):
- BCL2L13 (BCL2 like 13)
- CNKSR3 (CNKSR family member 3)
- DRAXIN (dorsal inhibitory axon guidance protein)
- EMX1 (empty spiracles homeobox 1)
- MRO (maestro)
- NCEH1 (neutral cholesterol ester hydrolase 1)
- WBP1L (WW domain binding protein 1 like)
- WNT9B (Wnt family member 9B)

Weak evidence from PAR-CLIP, PMID 22291592 (2):
PADI1, AHCYL2

Weak evidence from PAR-CLIP, PMID 23446348 (8):
- POM121C (POM121 transmembrane nucleoporin C)
- DYNAP (dynactin associated protein)
- TUBB2A (tubulin beta 2A class IIa)
- GDI1 (GDP dissociation inhibitor 1)
- FKBP1A (FKBP prolyl isomerase 1A)
- ANKRD45 (ankyrin repeat domain 45)
- GLUL (glutamate-ammonia ligase)
- MAPK1 (mitogen-activated protein kinase 1)

Weak evidence from PAR-CLIP, PMID 23592263 (119):
ABHD14B, ABHD2, ADO, AEN, ALDH3B1, ALPK3, APH1A, AR, ARIH1, ARRB2, ASXL3, AZIN1, B3GALNT2, BBC3, BCL2L2-PABPN1, BICRA, C19orf47, C20orf96, CACNB1, CAVIN1, CDK14, CITED4, CNOT6L, CRTC2, DDX11,
DPM2, DUSP9, E2F3, EIF4H, EPB41L4B, ERG28, FBXL18, FEM1A, FN3K, FOSL1, FXYD1, GBA2, GPR20, GPR35, GRINA, GRSF1, HDLBP, ILK, ISL2, ITM2C, JUND, KDM5C, KLHDC3, LCOR, LENG8,
LHFPL3, LRRC58, MARK2, MAT2A, MATCAP1, MAX, MPLKIP, MPRIP, MRE11, MRPL12, MRRF, NOL10, NTN1, NXPH3, OLR1, OTUB1, PABPN1, PAQR5, PEDS1, PEDS1-UBE2V1, PFKFB2, PIGP, PKNOX2, PLXND1, POGZ,
PRICKLE4, PRRC2A, RAB15, RAB36, RARA, REPIN1, RGP1, RNF11, RREB1, RTBDN, SDK1, SERINC1, SESN2, SGPL1, SH3PXD2A, SHMT2, SHOC2, SIX3, SLC27A1, SLC35F6, SLC9A1, SNX19, SREBF1, STS, TAF12,
TAGLN2, TLR5, TNPO2, TP53, TPP1, TRAM1, TRMT9B, UBE2V1, UNC5B, UNK, VPS37C, VPS72, WDTC1, YWHAE, ZFYVE27, ZNF385A, ZNF444, ZNF467, ZNF689

Weak evidence from PAR-CLIP, PMID 24398324 (4):
- ZCCHC3 (zinc finger CCHC-type containing 3)
- RBPJL (recombination signal binding protein for immunoglobulin kappa J region like)
- NRBP1 (nuclear receptor binding protein 1)
- PHLDA3 (pleckstrin homology like domain family A member 3)

Weak evidence from PAR-CLIP, PMID 26701625 (46):
- NAB2 (NGFI-A binding protein 2)
- HIC2 (HIC ZBTB transcriptional repressor 2)
- PTK7 (protein tyrosine kinase 7 (inactive))
- MKNK2 (MAPK interacting serine/threonine kinase 2)
- ATXN1L (ataxin 1 like)
- ZBTB20 (zinc finger and BTB domain containing 20)
- USP12 (ubiquitin specific peptidase 12)
- SH3GL1 (SH3 domain containing GRB2 like 1, endophilin A2)
- CHERP (calcium homeostasis endoplasmic reticulum protein)
- PYCR1 (pyrroline-5-carboxylate reductase 1)
- ZSCAN25 (zinc finger and SCAN domain containing 25)
- REEP4 (receptor accessory protein 4)
- STK35 (serine/threonine kinase 35)
- ZBTB46 (zinc finger and BTB domain containing 46)
- CLDN4 (claudin 4)
- TEX261 (testis expressed 261)
- PLEKHM1 (pleckstrin homology and RUN domain containing M1)
- SBNO1 (strawberry notch homolog 1)
- ECE1 (endothelin converting enzyme 1)
- C1D (C1D nuclear receptor corepressor)
- RALY (RALY heterogeneous nuclear ribonucleoprotein)
- GLIS2 (GLIS family zinc finger 2)
- SENP2 (SUMO specific peptidase 2)
- SMARCD1 (SWI/SNF related BAF chromatin remodeling complex subunit D1)
- MRPL44 (mitochondrial ribosomal protein L44)
- SMYD5 (SMYD family member 5)
- RHOC (ras homolog family member C)
- LSM2 (LSM2 homolog, U6 small nuclear RNA and mRNA degradation associated)
- NACC1 (nucleus accumbens associated 1)
- MAFG (MAF bZIP transcription factor G)
- COPZ1 (coat protein complex I subunit zeta 1)
- HOXD3 (homeobox D3)
- SBF1 (SET binding factor 1)
- CERS2 (ceramide synthase 2)
- SZRD1 (SUZ RNA binding domain containing 1)
- CFL1 (cofilin 1)
- SMC1A (structural maintenance of chromosomes 1A)
- SLC7A5 (solute carrier family 7 member 5)
- PKM (pyruvate kinase M1/2)
- UBE2Z (ubiquitin conjugating enzyme E2 Z)
- FOXJ2 (forkhead box J2)
- SUSD6 (sushi domain containing 6)
- ANKRD52 (ankyrin repeat domain 52)
- LIMK1 (LIM domain kinase 1)
- MYH14 (myosin heavy chain 14)
- TMEM86B (transmembrane protein 86B)

Weak evidence from PAR-CLIP, PMID 27292025 (8):
CRK, CYRIA, DUSP8, NDUFB11, PTGIS, SYNGR2, TLN1, TOR2A

microRNA: hsa-miR-4725-3p
